SPCS1: pathway-derived functional interactions
Reactome functional interaction network. Organism: Homo sapiens.

- SPCS1 acts on [catalysis] DDOST, FAU, GCG, GHRL, GIP, RPL10, RPL10A, RPL11, RPL12, RPL13, RPL13A, RPL14, RPL15, RPL17, RPL18, RPL18A, RPL19, RPL21, RPL22, RPL23, RPL23A, RPL24, RPL26, RPL27, RPL27A, RPL28, RPL29, RPL3, RPL30, RPL31, RPL32, RPL34, RPL35, RPL35A, RPL36, RPL36A, RPL37, RPL37A, RPL38, RPL39, RPL4, RPL41, RPL5, RPL6, RPL7, RPL7A, RPL8, RPL9, RPLP0, RPLP1, RPLP2, RPN1, RPN2, RPS10, RPS11, RPS12, RPS13, RPS14, RPS15, RPS15A, RPS16, RPS17, RPS18, RPS19, RPS2, RPS20, RPS21, RPS23, RPS24, RPS25, RPS26, RPS27, RPS27A, RPS28, RPS29, RPS3, RPS3A, RPS4X, RPS4Y1, RPS5, RPS6, RPS7, RPS8, RPS9, RPSA, SEC61B, SEC61G, SSR1, SSR2, SSR3, SSR4, TRAM1, UBA52.
- SPCS1 is functionally linked, without direction, to [same complex] SEC11A, SEC11C, SPCS2, SPCS3.